Curated model of A. baumannii AB5075 (BioModels MODEL2406250009): Lysine degradation
Organism: Acinetobacter baumannii AB5075
17 reactions and 19 genes.
The model assigns no subsystems; reactions are grouped by the KEGG pathway of their KEGG reaction, so a group may be only a fragment of its pathway.

reaction | equation | compartment | EC | gene rule | PMID
AASAD3: L-aminoadipate-semialdehyde dehydrogenase (NADH) | H2O + NAD+ + L 2 Aminoadipate 6 semialdehyde => 2 H+ + NADH + L 2 Aminoadipate | cytosol | 1.2.1.31 | - | -
AATA: 2 aminoadipate transaminase | L-Glutamate + 2 Oxoadipate <=> 2-Oxoglutarate + L 2 Aminoadipate | cytosol | 2.6.1.39 | - | -
APTNAT: 5-aminopentanoate:2-oxoglutarate aminotransferase | 2-Oxoglutarate + 5-Aminopentanoate <=> L-Glutamate + 5-Oxopentanoate | cytosol | 2.6.1.48 | - | -
OXPTNDH: Glutarate-semialdehyde:NAD+ oxidoreductase | H2O + NAD+ + 5-Oxopentanoate => 2 H+ + NADH + Glutarate | cytosol | 1.2.1.20 | ABUW_2690 or ABUW_3073 | -
GLCOAS: Glutaryl-CoA synthetase | ATP + CoA + Glutarate => ADP + Phosphate + Glutaryl-CoA | cytosol | 6.2.1.6 | ABUW_0876 | -
AOXHEXCYCL: PPD2CSPp spontaneous cyclization reaction | 6-Amino-2-oxohexanoate <=> H2O + Delta1-Piperideine-2-carboxylate | cytosol | - | - | -
1PPDCRc: L PipecolateNADP 2 oxidoreductase | H+ + NADPH + Delta1-Piperideine-2-carboxylate => NADP+ + L-Pipecolate | cytosol | 1.5.1.21, 1.5.1.1, 1.5.1.25 | - | -
LPCOXc: L Pipecolateoxygen 1 6 oxidoreductase | O2 + L-Pipecolate => H+ + Hydrogen peroxide + 2,3,4,5-Tetrahydropyridine-2-carboxylate | cytosol | 1.5.3.7 | - | -
LYSMO: Lysine oxygenase | L-Lysine + O2 => CO2 + H+ + H2O + 5-Aminopentanamide | cytosol | 1.13.12.2 | - | -
APENTAMAH | H2O + 5-Aminopentanamide => 5-Aminopentanoate + Ammonia | cytosol | 3.5.1.30 | - | -
LYSRC: Lysine racemase | L-Lysine <=> D-Lysine | cytosol | 5.1.1.9, 5.1.1.5 | - | -
ACACT1r: Acetyl-CoA C-acetyltransferase | 2 Acetyl-CoA <=> Acetoacetyl-CoA + CoA | cytosol | 2.3.1.9 | ABUW_1872 or ABUW_0647 or ABUW_0638 or ABUW_1674 or ABUW_3573 | -
HACD1: 3-hydroxyacyl-CoA dehydrogenase (acetoacetyl-CoA) | Acetoacetyl-CoA + H+ + NADH <=> (S)-3-Hydroxybutanoyl-CoA + NAD+ | cytosol | 1.1.1.35 | ABUW_2623 | -
ECOAH1: 3-hydroxyacyl-CoA dehydratase (3-hydroxybutanoyl-CoA) | (S)-3-Hydroxybutanoyl-CoA <=> Crotonoyl-CoA + H2O | cytosol | 4.2.1.55, 4.2.1.150, 4.2.1.17 | ABUW_3572 or ABUW_0488 or ABUW_3307 or ABUW_3779 | -
ACOAD1: Acyl-CoA dehydrogenase (butanoyl-CoA) | Crotonoyl-CoA + H+ + NADH => Butanoyl-CoA + NAD+ | cytosol | 1.3.99.2, 1.3.1.44, 1.3.1.9 | ABUW_2467 or ABUW_0434 or ABUW_2386 or ABUW_3487 | -
HACD1i: 3-hydroxyacyl-CoA dehydrogenase (acetoacetyl-CoA) | (S)-3-Hydroxybutanoyl-CoA + NAD+ => Acetoacetyl-CoA + H+ + NADH | cytosol | 1.1.1.35 | ABUW_1572 or ABUW_0681 or ABUW_3572 | -
KAT1: 3-ketoacyl-CoA thiolase | Acetoacetyl-CoA + CoA => 2 Acetyl-CoA | cytosol | 2.3.1.9 | ABUW_1674 or ABUW_0647 or ABUW_3573 | -

Genes: ABUW_1872, ABUW_0647, ABUW_0638, ABUW_1674, ABUW_3573, ABUW_2467, ABUW_0434, ABUW_2386, ABUW_3487, ABUW_3572, ABUW_0488, ABUW_3307, ABUW_3779, ABUW_0876, ABUW_2623, ABUW_1572, ABUW_0681, ABUW_2690, ABUW_3073